# di-trans,poly-cis-Undecaprenol
KEGG compound C17558
Also called: Undecaprenol

## Properties
  Formula: C55H90O
  Exact mass: 766.6992
  Mol weight: 767.30

## Reactions
  ATP + di-trans,poly-cis-Undecaprenol <=> ADP + di-trans,poly-cis-Undecaprenyl phosphate (R05626, EC 2.7.1.66)

## Pathways
  Peptidoglycan biosynthesis (map00550)

## Classification
  Lipids > PR  Prenol lipids > PR03 Polyprenols > PR0301 Bactoprenols

## Cross-references
  PubChem: 96023903
